iMM1415: Taurine and hypotaurine metabolism
Organism: Mus musculus
7 reactions and 5 genes.

reaction | equation | compartment | EC | gene rule | PMID
Cysteamine oxygenase | Cysteamine C2H8NS + O2 => 2 H+ + Hypotaurine; 2-Aminoethanesulfinic acid | cytosol | 1.13.11.19 | - | -
Hypotaurine oxidase | 2 H+ + 2 Hypotaurine; 2-Aminoethanesulfinic acid + O2 => 2 Taurine C2H7NO3S | cytosol | - | - | -
Taurine transport (sodium symport) (cytosol to peroxisome) | Sodium [cytosol] + Taurine C2H7NO3S [cytosol] <=> Sodium [peroxisome/glyoxysome] + Taurine C2H7NO3S [peroxisome/glyoxysome] | several | - | Slc6a6 | -
Cysteine oxidase | L-Cysteine + O2 => 3-Sulfino-L-alanine + 2 H+ | cytosol | 1.13.11.20 | Cdo1 | -
3-Sulfino-L-alanine carboxy-lyase | 3-Sulfino-L-alanine + H+ => CO2 + Hypotaurine; 2-Aminoethanesulfinic acid | cytosol | 4.1.1.29 | Csad or Gad1 or Gad2 or Gad1 | -
Cysteinesulfinic acid oxidase | 2 3-Sulfino-L-alanine + 2 H+ + O2 => 2 L-Cysteate | cytosol | - | - | -
3-Sulfoalanine carboxy-lyase | L-Cysteate + H+ => CO2 + Taurine C2H7NO3S | cytosol | 4.1.1.15, 4.1.1.29 | Csad or Gad1 or Gad2 or Gad1 | -

Genes: Csad, Gad1, Gad2, Cdo1, Slc6a6